Text mining of the figure suggests these Homo sapiens genes: NGF, PIK3R4, MS4A1, MAPK12, BDNF, MAPK1, NGFR, AKT1, PIK3R5, MAPK9, MAPK3, MAPK8, PIK3CB, MAPK14, MAPK10, PIK3R6, PIK3CD, PIK3R3, VEGFB, MAPK13, NTRK1, AKT2, VEGFD, PIK3CA, PGF, VEGFA, VEGFC, AKT3, MAPK11, PIK3CG

Caption: Schematic representation of a neurotrophin axis in the biology of DLBCL cells. Neurotrophins (NT) are produced as pro-neurotrophins (pro-NT) and secreted by tumour B cells. Enzymatic cleavage leads to the release of mature NTs in cell microenvironment that realise autocrine/paracrine loops of regulation. In ABC phenotype, activation of the NF-κB pathway enhances the production of NGF. NT signalling (i.e., BDNF/TrkB145) potentiates cell survival pathways and VEGF secretion that are already dependent of constitutively activated pathways in DLBCL cells (PI3K/Akt, MAPK and for ABC subtype the NF-κB pathway). This effect could lead to enhanced resistance to treatment. p75NTR receptor should be involved in cell survival by its interaction with Trk receptor (i.e., full-length TrkB145 or truncated TrkB95) rather than in apoptosis by its sortilin association. Anti-CD20 therapy (i.e., rituximab) inhibits also the constitutively activated survival pathways (like PI3K-Akt) in B tumour cells leading in chemosensitisation to drug-induced apoptosis. Thus Trk pharmacological inhibition (i.e., K252a) can contribute to enhance cell sensitivity to rituximab therapy, notably for relative resistant phenotypes as ABC subtype of DLBCL. The full colour version of this figure is available at British Journal of Cancer online.
Paper: Anti-apoptotic role and clinical relevance of neurotrophins in diffuse large B-cell lymphomas. Lydie Dubanet, et al. Br J Cancer. 2015 Sep 15;113(6):934-944. PMC4578080, F6
Pathway figure: A neurotrophin axis in the biology of DLBCL cells
